Drug group: Pevonedistat
KEGG drug group DG01832

[Members]
* D10413  Pevonedistat (USAN/INN)
* D10654  Pevonedistat hydrochloride (JAN/USAN)
